contactin associated protein-like 3/4
KEGG ortholog K24337
Symbol: CNTNAP3_4

[Functional classification]
- KEGG Orthology (KO) > Brite Hierarchies > Protein families: signaling and cellular processes > Domain-containing proteins not elsewhere classified
- Domain-containing proteins not elsewhere classified > Laminin domain-containing proteins > Laminin G domain-containing proteins

[Genes in model organisms]
- Homo sapiens (human): CNTNAP3B, CNTNAP3, CNTNAP4
- Mus musculus (house mouse): Cntnap4, Cntnap3
- Rattus norvegicus (rat): Cntnap3, Cntnap4
- Danio rerio (zebrafish): cntnap3

[References]
- Spiegel I et al. Caspr3 and caspr4, two novel members of the caspr family are expressed in the nervous system and interact with PDZ domains. Mol Cell Neurosci 20:283-97 (2002) PMID:12093160
